Hbegf
Organism: Mus musculus
Protein name: Proheparin-binding EGF-like growth factor

Receptors in cell-cell communication lists:
- Egfr (Epidermal growth factor receptor): listed by Baccin 2020, Cain 2020, CellChatDB v2, CellTalkDB, ConnectomeDB2025, Ding 2016, NicheNet v1, OmniPath ligrecextra, Skelly 2018, Yuzwa 2016; EGF signalling; secreted signaling; KEGG: mmu04012; inferred from the human pair; stimulation; GrowthFactor; both ligand; curators' verdict: correct; PMID 17472728, 9135143, 11228164, 12725245, 23888518, 28943431, 19531065, 30071291, 14967450, 22529914, 19373441, 29274275, 28988771, 10209155, 27642633, 12097488, 12621152, 23331499
- Erbb4 (Receptor tyrosine-protein kinase erbB-4): listed by Baccin 2020, Cain 2020, CellChatDB v2, CellTalkDB, ConnectomeDB2025, NicheNet v1, OmniPath ligrecextra, Skelly 2018, Yuzwa 2016; EGF signalling; secreted signaling; KEGG: mmu04012; inferred from the human pair; stimulation; GrowthFactor; secreted ligand; curators' verdict: not expressed; PMID 9135143, 16508205, 12621152, 1840698, 10209155, 23331499
- Cd44 (CD44 antigen): listed by Baccin 2020, Cain 2020, ConnectomeDB2025, LIANA mouse consensus, NicheNet v1, Skelly 2018, Yuzwa 2016; inferred from the human pair; predicted; GrowthFactor; both ligand; curators' verdict: correct; PMID 7532176
- Cd9 (CD9 antigen): listed by Baccin 2020, Cain 2020, CellTalkDB, ConnectomeDB2025, LIANA mouse consensus, OmniPath ligrecextra, Skelly 2018; inferred from the human pair; GrowthFactor; both ligand; curators' verdict: incorrect; PMID 8194524, 11735113, 1939101, 11846885
- Erbb2 (Receptor tyrosine-protein kinase erbB-2): listed by Baccin 2020, Cain 2020, CellTalkDB, ConnectomeDB2025, NicheNet v1, OmniPath ligrecextra, Skelly 2018; inferred from the human pair; predicted; GrowthFactor; secreted ligand; curators' verdict: not expressed; PMID 16508205, 12958167, 12621152
- Cd82 (CD82 antigen): listed by Baccin 2020, Cain 2020, LIANA mouse consensus, OmniPath ligrecextra, Skelly 2018; GrowthFactor; both ligand; curators' verdict: incorrect; PMID 10749879
- Prlr (Prolactin receptor): listed by Cain 2020, LIANA mouse consensus, NicheNet v1, OmniPath ligrecextra; predicted; PMID 32196115
- Erbb3 (Receptor tyrosine-protein kinase erbB-3): listed by CellTalkDB, ConnectomeDB2025, NicheNet v1; inferred from the human pair; predicted; PMID 8702723, 8626392
- Egfr+Erbb2: listed by CellChatDB v2, LIANA mouse consensus; EGF signalling; secreted signaling; KEGG: mmu04012
- Erbb2+Erbb4: listed by CellChatDB v2, LIANA mouse consensus; EGF signalling; secreted signaling; KEGG: mmu04012
- A2APM2: listed by OmniPath ligrecextra; PMID 7532176, 33961781